# Cryptosporidiosis
KEGG disease H00356
Category: Parasitic infectious disease

Human cryptosporidiosis is a self-limited diarrheal disease characterized by acute, persistent, or chronic diarrhea and biliary/pulmonary disease. Transmission of the causative agent, Cryptosporidium, occurs by the fecal-oral route. Water-borne transmission often occurs. The disease can be potentially serious in immunocompromised patients.

## Pathogens
- Cryptosporidium parvum
- Cryptosporidium hominis

## Drugs
- Nitazoxanide

## Classification
- Human diseases in ICD-11 classification > 01 Certain infectious or parasitic diseases > Gastroenteritis or colitis of infectious origin > Protozoal intestinal infections > 1A32  Cryptosporidiosis
- Genome-based classification of infectious diseases > Parasitic infections (protists) > Infections caused by Alveolates
- Infectious diseases by law in Japan [br08406.html]
- Specified pathogens by law in Japan [br08416.html]

## Comment
- The most important therapy is hydroelectrolytic resuscitation. Antiretroviral therapy appears to play a critical role in resolution of AIDS-associated cryptosporidiosis.

## Cross-references
- ICD-11: 1A32
- MeSH: D003457
- MedlinePlus: 000617

## References
- Collinet-Adler S and Ward HD. Cryptosporidiosis: environmental, therapeutic, and preventive challenges. Eur J Clin Microbiol Infect Dis 29:927-35 (2010) doi:10.1007/s10096-010-0960-9
- Chappell CL and Okhuysen PC. Cryptosporidiosis. Curr Opin Infect Dis 15:523-7 (2002) doi:10.1097/00001432-200210000-00012
- Cabada MM and White AC Jr. Treatment of cryptosporidiosis: do we know what we think we know? Curr Opin Infect Dis 23:494-9 (2010) doi:10.1097/QCO.0b013e32833de052
- McDonald V. Cryptosporidiosis: host immune responses and the prospects for effective immunotherapies. Expert Rev Anti Infect Ther 9:1077-86 (2011) doi:10.1586/eri.11.123
